Organism: Mus musculus
Source: TRRUST v2
Content: regulatory links found by sentence-based text mining and checked by hand

Targets, direction not stated (1):
- Tcp1 (t-complex protein 1): PMID 10893243

Transcription factor: Zfp523 (zinc finger protein 523)
